ACTB: pathway-derived functional interactions
Reactome functional interaction network. Organism: Homo sapiens.

ACTB acts on [activation] CETN2, COPS2, COPS3, COPS4, COPS5, COPS6, COPS7A, COPS7B, COPS8, CUL4A, CUL4B, DDB1, DDB2, GPS1, RAD23B, RBX1, XPC.
ACTB acts on [catalysis] H3-3A, H3C1, H3C15, H4C1.
ACTB is acted on by [activation] GSK3B.
ACTB is acted on by [catalysis, same complex, shared input] ARPC4, ARPC5, CTNNB1, PTK2, PTK2B, RAC1.
ACTB is acted on by [catalysis] ADAM17, MMP1, MMP13, MMP14, MMP15, MMP16, MMP19, MMP2, MMP20, MMP21, MMP23B, MMP24, MMP25, MMP27, MMP7, MMP8, MMP9, RHOG, RHOJ, RHOQ.
ACTB is functionally linked, without direction, to [same complex, same reaction] ATF2, GTF2A1, GTF2B, GTF3A, IRF-1, IRF2, IRF3, IRF7, JUN, KAT2B, NCOA3, NR3C1, POLR2, RELA.
ACTB is functionally linked, without direction, to [same complex, shared input] ABI1, ACTL6B, ACTN1, ACTN2, ACTN4, ACTR2, ACTR3, AP2A1, AP2A2, ARID1A, ARID1B, ARID2, ARPC1A, ARPC1B, ARPC2, ARPC3, BAIAP2, BICRA, BICRAL, BRD7, BRD9, BRK1, C19ORF84, CCT2, CCT3, CCT4, CCT5, CCT6A, CCT7, CCT8, CDC42, CDH1, CDH10, CDH11, CDH12, CDH13, CDH15, CDH16, CDH17, CDH18, CDH19, CDH20, CDH22, CDH23, CDH24, CDH3, CDH4, CDH5, CDH6, CDH7, CDH8, CDH9, CDHR1, CDHR2, CELSR1, CELSR2, CELSR3, CHD3, CHD4, COL10A1, COL11A1, COL11A2, COL12A1, COL13A1, COL14A1, COL15A1, COL16A1, COL17A1, COL1A1, COL1A2, COL20A1, COL27A1, COL2A1, COL3A1, COL4A1, COL4A2, COL4A3, COL4A4, COL4A5, COL4A6, COL5A1, COL5A2, COL5A3, COL6A1, COL6A2, COL6A3, COL8A1, COL8A2, COL9A1, COL9A2, COL9A3, CYFIP1, CYFIP2, DCHS1, DIAPH1, DMBT1, DNMT3A, DNMT3L, DPF1, DPF2, DPF3, EVL, FAT1, FAT2, FLNA, FLNB, FMNL1, FMNL2, FMNL3, FN1, GRB2, HDAC1, HDAC2, HIP1, HTT, ITGA1, ITGA10, ITGA11, ITGA2, ITGA2B, ITGA3, ITGA4, ITGA5, ITGA6, ITGA7, ITGA8, ITGA9, ITGAD, ITGAE, ITGAL, ITGAM, ITGAV, ITGAX, ITGB1, ITGB2, ITGB4, ITGB5, ITGB6, ITGB7, ITGB8, ITGBL1, ITSN1, LAMA1, LAMA2, LAMA3, LAMA4, LAMA5, LAMB1, LAMB2, LAMB3.
ACTB is functionally linked, without direction, to [same complex, shared input] LAMB4, LAMC1, LAMC2, LAMC3, MBD3, MITF, MRTFA, MTA1, MTA2, MTA3, MYH1, MYH10, MYH11, MYH13, MYH14, MYH2, MYH3, MYH4, MYH6, MYH7, MYH7B, MYH8, MYH9, NCK1, NCKAP1, NCKAP1L, NCKIPSD, NTN4, PCDH1, PCDH10, PCDH11X, PCDH11Y, PCDH12, PCDH15, PCDH20, PCDH7, PCDH8, PCDH9, PCDHA1, PCDHA10, PCDHA11, PCDHA12, PCDHA13, PCDHA2, PCDHA3, PCDHA4, PCDHA5, PCDHA6, PCDHA7, PCDHA8, PCDHA9, PCDHAC1, PCDHAC2, PCDHB1, PCDHB10, PCDHB11, PCDHB12, PCDHB13, PCDHB14, PCDHB15, PCDHB16, PCDHB2, PCDHB3, PCDHB4, PCDHB5, PCDHB6, PCDHB7, PCDHB8, PCDHGA1, PCDHGA10, PCDHGA11, PCDHGA12, PCDHGA2, PCDHGA3, PCDHGA5, PCDHGA6, PCDHGA7, PCDHGA8, PCDHGB1, PCDHGB2, PCDHGB4, PCDHGB6, PCDHGB7, PCDHGC3, PCDHGC4, PCDHGC5, PFDN1, PFDN2, PFDN4, PFDN5, PFDN6, PHF10, PIWIL4, RBBP4, RBBP7, RHOA, RHOC, SMARCA2, SMARCB1, SMARCC1, SMARCC2, SMARCD1, SMARCD2, SMARCD3, SMARCE1, SPOCD1, SRGAP2, SS18L1, TCP1, UCHL5, VBP1, VCL, WAS, WASF2, WASL, WIPF1, WIPF2, WIPF3.
ACTB is functionally linked, without direction, to [same complex] ACTL6A, ACTR5, ACTR8, ARPC5L, BCL11A, BCL11B, BCL7A, BCL7B, BCL7C, BRD8, CTNNA1, CTNNA2, DMAP1, EP400, EPC1, ING3, INO80, INO80B, INO80C, INO80D, INO80E, JUP, KAT5, MCRS1, MEAF6, MORF4L1, MORF4L2, MRGBP, MYO1C, NFRKB, PBRM1, RUVBL1, RUVBL2, SMARCA4, SS18, TFPT, TRRAP, VPS72, YEATS4, YY1.
ACTB is functionally linked, without direction, to [same reaction] IRF4, USF1.
ACTB is functionally linked, without direction, to [shared input] ACTBL2, ACTG1, BAZ1B, DDX21, DEK, ERCC6, LIMS1, MYBBP1A, PARVA, PARVB, POLR1A, POLR1B, POLR1C, POLR1D, POLR1E, POLR1F, POLR1G, POLR1H, POLR2E, POLR2F, POLR2H, POLR2K, POLR2L, SF3B1, SMARCA5, TAF1A, TAF1B, TAF1C, TAF1D, TBP.